sigmar1, sigma non-opioid intracellular receptor 1 (Danio rerio)
============================================================

Lipid-related gene in the LIPID MAPS Proteome Database (LMP011695). Gene ID 393952. UniProt Q7ZWG9.

Synonyms: oprs1; zgc:56378
Alternate names: sigma non-opioid intracellular receptor 1; sigma1R; sigma1-receptor; opioid receptor, sigma 1; sigma 1-type opioid receptor
Function: May function in lipid transport from the endoplasmic reticulum and be involved in a wide array of cellular functions probably through regulation of the biogenesis of lipid microdomains at the plasma membrane. May regulate calcium efflux at the endoplasmic reticulum (By similarity). {ECO:0000250}.
Similarity: Belongs to the ERG2 family. {ECO:0000305}.
Subcellular Location: Nucleus inner membrane. Nucleus outer membrane {ECO:0000250}. Endoplasmic reticulum membrane {ECO:0000250}. Cell membrane {ECO:0000250}.
GO process: lipid transport (IEA)
GO component: endoplasmic reticulum (IEA); integral component of membrane (IEA); nucleus (IEA); plasma membrane (IEA)
Domains: ERG2/sigma1 receptor-like; Sigma non-opioid intracellular receptor 1